fusicocca-1,10(14)-diene-16-(hydroxymethyl)-3,8beta-diol (cpd33135) in ModelSEED biochemistry

formula C21H34O3, charge 0, mass 334.498; SMILES COCC1(O)CC[C@@H]2/C1=C\[C@@]1(C)CCC(C(C)C)=C1CC(O)[C@@H]2C; InChIKey PLJKAXMGXOUMBM-KNAIKSRTSA-N

MetaCyc CPD-16829

Formed in:
- S-Adenosyl-L-methionine + fusicocca-1,10(14)-diene-3,8beta,16-triol <=> S-Adenosyl-homocysteine + H+ + fusicocca-1,10(14)-diene-16-(hydroxymethyl)-3,8beta-diol (rxn43774)
Consumed in:
- fusicocca-1,10(14)-diene-16-(hydroxymethyl)-3,8beta-diol => brassicicene C (rxn46556)